A biosynthetic gene cluster
Organism: Purpureocillium lilacinum (NCBI taxon 33203)
Biosynthetic class: NRPS, Type I; PKS
Locus: LSBH01000002.1, positions 1034990-1134564
Annotation: completeness unknown, quality questionable.

Genes, in cluster order
- VFPBJ_02521 (OAQ83753.1; 468 aa, + strand): sterigmatocystin 8-O-methyltransferase. predicted role: biosynthetic, additional
- VFPBJ_02522 (OAQ83754.1; 1552 aa, - strand): ABC multidrug transporter. predicted role: transport
- VFPBJ_02523 (OAQ83755.1; 516 aa, + strand): isotrichodermin C-15 hydroxylase. predicted role: biosynthetic, additional; domains p450
- VFPBJ_02524 (OAQ83756.1; 309 aa, - strand): thioesterase-like superfamily domain-containing protein
- VFPBJ_02525 (OAQ83757.1; 548 aa, + strand): cytochrome P450. predicted role: biosynthetic, additional; domains p450
- VFPBJ_11780 (OAQ83758.1; 228 aa, - strand): bZIP transcription factor domain-containing protein
- VFPBJ_02526 (OAQ83759.1; 82 aa, - strand): hypothetical protein
- VFPBJ_02527 (OAQ83760.1; 2507 aa, - strand): polyketide synthase. predicted role: biosynthetic; domain order PKS_KS(Iterative-KS) - PKS_AT - PKS_DH - cMT - PKS_ER - PKS_KR - PKS_PP
- VFPBJ_02528 (OAQ83761.1; 336 aa, - strand): cytochrome P450. predicted role: biosynthetic, additional; domains p450
- VFPBJ_02529 (OAQ83762.1; 593 aa, + strand): abc1 domain-containingprotein
- VFPBJ_02530 (OAQ83763.1; 387 aa, - strand): branched-chain amino acid aminotransferase. domain order Aminotran_4
- VFPBJ_02531 (OAQ83764.1; 552 aa, + strand): basic-leucine zipper (bZIP) transcription factor
- VFPBJ_02532 (OAQ83765.1; 2332 aa, + strand): KR domain-containing protein. predicted role: biosynthetic; domain order PKS_KS(Iterative-KS) - PKS_AT - PKS_DH - cMT - PKS_ER - PKS_KR - PKS_PP
- VFPBJ_02533 (OAQ83766.1; 386 aa, - strand): phenylacetyl- ligase protein. predicted role: biosynthetic, additional; domain order AMP-binding
- VFPBJ_11781 (OAQ83767.1; 389 aa, + strand): hypothetical protein
- VFPBJ_02534 (OAQ83768.1; 400 aa, + strand): zn-dependent hydrolase oxidoreductase family protein
- VFPBJ_02535 (OAQ83769.1; 316 aa, + strand): Amt4. predicted role: biosynthetic, additional; domain order Thioesterase
- VFPBJ_02536 (OAQ83770.1; 243 aa, - strand): signal transduction protein
- VFPBJ_02538 (OAQ83771.1; 269 aa, + strand): nucleoside-diphosphate-sugar epimerase protein
- VFPBJ_02539 (OAQ83772.1; 11872 aa, + strand): nonribosomal peptide synthase. predicted role: biosynthetic; domain order PP-binding - Condensation_DCL - AMP-binding - PCP - Condensation_DCL - AMP-binding - PCP - Condensation_DCL - AMP-binding - PCP - Condensation_DCL - AMP-binding - PCP - Condensation_DCL - AMP-binding - PP-binding - Condensation_DCL - AMP-binding - PCP - Condensation_DCL - AMP-binding - PCP - Condensation_DCL - AMP-binding - PCP - Condensation_DCL - AMP-binding - PCP - Condensation_DCL - AMP-binding - PCP - TD

Assembly line
Modules named Unk have no recorded position, so they may be out of order or listed twice.
Module Unk01 on VFPBJ_02533 (NRPS type1): adenylation selecting (E)-4-methylhex-2-enoic acid [Structure-based inference; Sequence-based prediction]
Module Unk02 on VFPBJ_02539 (NRPS type1): adenylation selecting 4-methylproline [Structure-based inference; Sequence-based prediction]
Module Unk03 on VFPBJ_02539 (NRPS type1): adenylation selecting 2-amino-6-hydroxy-4-methyl-8-oxodecanoic acid [Structure-based inference [PMID 27416025]]
Module Unk04 on VFPBJ_02539 (NRPS type1): adenylation selecting 3-hydroxyleucine [Structure-based inference; Sequence-based prediction]
Module Unk05 on VFPBJ_02539 (NRPS type1): adenylation selecting 2-aminoisobutyric acid [Structure-based inference [PMID 27416025]]
Module Unk06 on VFPBJ_02539 (NRPS type1): adenylation selecting leucine [Structure-based inference [PMID 27416025]]
Module Unk07 on VFPBJ_02539 (NRPS type1): adenylation selecting leucine [Structure-based inference [PMID 27416025]]
Module Unk08 on VFPBJ_02539 (NRPS type1): adenylation selecting 2-aminoisobutyric acid [Structure-based inference [PMID 27416025]]
Module Unk09 on VFPBJ_02539 (NRPS type1): adenylation selecting 2-aminoisobutyric acid [Structure-based inference [PMID 27416025]]
Module Unk10 on VFPBJ_02539 (NRPS type1): adenylation selecting beta-alanine [Structure-based inference [PMID 27416025]]
Module Unk11 on VFPBJ_02539 (NRPS type1): adenylation selecting alanine [Structure-based inference [PMID 27416025]]

References: PMID 27416025, doi:10.3390/molecules25215077, doi:10.7164/antibiotics.36.1606

This cluster makes leucinostatin A, leucinostatin B (MIBiG BGC0001358).

Compounds
- leucinostatin A: C62H111N11O13, 1217.8363 Da; SMILES CCC(C)/C=C/C(=O)N1CC(CC1C(=O)NC(CC(C)CC(CC(=O)CC)O)C(=O)NC(C(C(C)C)O)C(=O)NC(C)(C)C(=O)NC(CC(C)C)C(=O)NC(CC(C)C)C(=O)NC(C)(C)C(=O)NC(C)(C)C(=O)NCCC(=O)NC(C)CN(C)C)C; bioactivity: antifungal at 0.5 µg/mL, antibacterial at 2.5 µg/mL, cytotoxic; database ids pubchem:5477807
- leucinostatin B: C61H109N11O13, 1203.8206 Da; SMILES CCC(C)/C=C/C(=O)N1CC(CC1C(=O)NC(CC(C)CC(CC(=O)CC)O)C(=O)NC(C(C(C)C)O)C(=O)NC(C)(C)C(=O)NC(CC(C)C)C(=O)NC(CC(C)C)C(=O)NC(C)(C)C(=O)NC(C)(C)C(=O)NCCC(=O)NC(C)CNC)C; bioactivity: antifungal at 0.5 µg/mL, antibacterial at 2.5 µg/mL, cytotoxic; database ids pubchem:6440573